MNXR169720: reaction in the MetaNetX namespace

Reaction: reduced [NADPH--hemoprotein reductase] (MNXM1090405) + all-trans-(4S)-hydroxyretinoate (MNXM162648) + O2 (MNXM735438) = oxidized [NADPH--hemoprotein reductase] (MNXM1090406) + all-trans-(4S,16)-dihydroxyretinoate (MNXM163271) + H2O (WATER)
Not balanced or not checked.
Compounds:
- reduced [NADPH--hemoprotein reductase] (MNXM1090405; rheaG:11964)
- all-trans-(4S)-hydroxyretinoate (MNXM162648; chebi:134185), C20H27O3, charge -1, SMILES CC1=C(/C=C/C(C)=C/C=C/C(C)=C/C(=O)[O-])C(C)(C)CC[C@@H]1O
- O2 (MNXM735438; chebi:15379), O2, charge 0, SMILES O=O
- oxidized [NADPH--hemoprotein reductase] (MNXM1090406; rheaG:11965)
- all-trans-(4S,16)-dihydroxyretinoate (MNXM163271; chebi:134233), C20H27O4, charge -1, SMILES CC1=C(/C=C/C(C)=C/C=C/C(C)=C/C(=O)[O-])[C@@](C)(CO)CC[C@@H]1O
- H2O (WATER; mnx:WATER), H2O, charge 0, SMILES [H]O[H]

The same reaction in each source database:
- Rhea 51632: all-trans-(4S)-hydroxyretinoate + reduced [NADPH--hemoprotein reductase] + O2 = all-trans-(4S,16)-dihydroxyretinoate + oxidized [NADPH--hemoprotein reductase] + H2O + H(+)
